Pathway: dUMP biosynthesis
Organism: Desulfitobacterium hafniense (strain DSM 10664 / DCB-2)

Class: Pyrimidine metabolism

Sub-pathway: dUMP from dCTP (dUTP route)
Step 2 of 2: Deoxyuridine 5'-triphosphate nucleotidohydrolase, gene dut (Dhaf_3666), UniProt B8FQZ6, EC 3.6.1.23
  dUTP + H2O = dUMP + diphosphate + H(+) [RHEA:10248]
  Cofactors: Mg(2+)
  Function: This enzyme is involved in nucleotide metabolism: it produces dUMP, the immediate precursor of thymidine nucleotides and it decreases the intracellular concentration of dUTP so that uracil cannot be incorporated into DNA.
  Evidence for the pathway: by sequence model
